Organism: Saccharomyces cerevisiae S288C

Components:
1. FAD(3-) (CHEBI:57692), 1 copy
2. thiamine(1+) diphosphate(3-) (CHEBI:58937)
3. (R)-lipoate (CHEBI:83088)
4. LPD1 (Dihydrolipoyl dehydrogenase, mitochondrial, UniProt P09624), 1 copy
5. KGD2 (Dihydrolipoyllysine-residue succinyltransferase component of 2-oxoglutarate dehydrogenase complex, mitochondrial, UniProt P19262)
6. YMR31 (Alpha-ketoglutarate dehydrogenase subunit 4, mitochondrial, UniProt P19955)
7. KGD1 (2-oxoglutarate dehydrogenase, mitochondrial, UniProt P20967)

EC: 2.3.1.61, 1.2.4.2, 1.8.1.4
Rhea reactions: RHEA:15045, RHEA:12188, RHEA:15213
Evidence: physical interaction evidence used in manual assertion (ECO:0000353); intact:EBI-16416419

Complex: Mitochondrial 2-oxoglutarate dehydrogenase complex
Complex Portal accession: CPX-1293
Also called: Mitochondrial alpha-ketoacid dehydrogenase complex; KGDC; Mitochondrial 2-ketoglutarate dehydrogenase complex

Catalyzes the oxidative decarboxylation of alpha-ketoglutarate to succinyl-CoA, NADH and CO2. Succinyl-CoA is then converted to succinate by succinyl-CoA synthetase or used as a substrate in heme biosynthesis. Acts as a major site of reactive oxygen species generation.

Properties: The KGD2 E2 subunits assemble into a homo-oligomeric core. The E1 subunit is believed to be attracted to this E2 particle to form the E1-E2 core of the enzyme. KGD4 then binds to this E1-E2 core, most likely to the E1 subunit, to recruit the E3 subunit into the complex.

Gene Ontology: tricarboxylic acid cycle (GO:0006099); oxoglutarate dehydrogenase complex (GO:0045252); oxoglutarate dehydrogenase (succinyl-transferring) activity (GO:0004591); 2-oxoglutarate metabolic process (GO:0006103); mitochondrion (GO:0005739)